Notch signaling in the vasculature
Notch signaling in the vasculature. Thomas Gridley. Curr Top Dev Biol. ;92:277-309. PMC3659771, F2

An arterial endothelial cell is shown on the left, while a venous endothelial cell is depicted on the right. Two main signaling pathways operate downstream of VEGF-A to induce arterial differentiation: the Notch pathway and the Phospholipase Cγ (PLCγ) / Mitogen-activated protein kinase (MAPK) pathway. The transcription factors Foxc1 and Foxc2 directly induce Dll4 and Hey2 transcription. VEGF-A signaling, by an unknown mechanism, augments Foxc1/Foxc2 induction of Dll4 and Hey2 gene expression. During venous differentiation, two different mechanisms inhibit artery differentiation. The orphan nuclear receptor COUP-TFII suppresses neuropilin1 expression, thereby suppressing reception of the VEGF-A signal and activation of Notch signaling. In addition, activation of PI3K/Akt signaling antagonizes promotion of arterial cell differentiation by blocking ERK activation.

Automatic matches of the figure's words to Homo sapiens gene names (unchecked): VEGFA, FOXC1, FOXC2, NOTCH1, HEY1, EPHB4
